XMP biosynthesis via salvage pathway in Tritrichomonas foetus (Trichomonas foetus) (Tritrichomonas suis)

Class: Purine metabolism

Sub-pathway: XMP from xanthine
Step 1 of 1: Hypoxanthine-guanine-xanthine phosphoribosyltransferase, gene HPT, UniProt P51900, EC 2.4.2.22, 2.4.2.8
  hypoxanthine + 5-phospho-alpha-D-ribose 1-diphosphate => IMP + diphosphate [RHEA:17973]
  guanine + 5-phospho-alpha-D-ribose 1-diphosphate => GMP + diphosphate [RHEA:25424]
  xanthine + 5-phospho-alpha-D-ribose 1-diphosphate => XMP + diphosphate [RHEA:10800]
  Cofactors: Mg(2+)
  Location: Cytoplasm
